Organism: Salmonella typhimurium (strain LT2 / SGSC1412 / ATCC 700720)

Sub-pathway: acetyl-CoA from acetate
Step 1 of 2: Acetate kinase AckA, gene ackA (STM2337), UniProt P63411, EC 2.7.2.1
  acetate + ATP = acetyl phosphate + ADP [RHEA:11352] PMID:23031654
  Cofactors: Mg(2+), Mn(2+)
  Regulation: Inhibited by EDTA, butyrate and citrate.
  Location: Cytoplasm
  Evidence for the pathway: by sequence model
Step 2 of 2: Phosphate acetyltransferase, gene pta (STM2338), UniProt Q8ZND6, EC 2.3.1.222, 2.3.1.8
  acetyl-CoA + phosphate <=> acetyl phosphate + CoA [RHEA:19521] PMID:17339319, PMID:16272400
  propanoyl-CoA + phosphate = propanoyl phosphate + CoA [RHEA:28046] PMID:12700259
  Regulation: Allosterically inhibited by NADH.
  Location: Cytoplasm
  Function: Involved in acetate metabolism. Catalyzes the reversible interconversion of acetyl-CoA and acetyl phosphate. The direction of the overall reaction changes depending on growth conditions. Required for acetate recapture but not for acetate excretion when this organism is grown on ethanolamine (EA); is unable to complement an eutD deletion during growth on EA (PubMed:16272400). Works with proprionate kinase PduW to capture exogenous propionate and regenerate propionyl-CoA during degradation of propionate and 1,2-propanediol (1,2-PD) (PubMed:12700259).

Pathway: acetyl-CoA biosynthesis (metabolic intermediate biosynthesis) in Salmonella typhimurium (strain LT2 / SGSC1412 / ATCC 700720).
